Organism: Homo sapiens
Source: CancerGeneCensus, tumour types somatic

Members (2):
- DCTN1, PPFIBP1

Category: Spitzoid tumour;inflammatory myofibroblastic tumour